1,2-Diacyl-sn-glycerol (1,2-di-(11Z)-octadecenoyl, 18:1(11Z)/18:1(11Z)) (cpd30067) in ModelSEED biochemistry

Formed in:
- H2O + 1-(11Z)-octadecenoyl,2-(11Z)-octadecenoyl-sn-glycerol 3-phosphate <=> Phosphate + 1,2-Diacyl-sn-glycerol (1,2-di-(11Z)-octadecenoyl, 18:1(11Z)/18:1(11Z)) (rxn35001)
- H2O + Triacylglycerol (18:1(11Z)/18:1(11Z)/16:0) <=> H+ + Palmitate + 1,2-Diacyl-sn-glycerol (1,2-di-(11Z)-octadecenoyl, 18:1(11Z)/18:1(11Z)) (rxn35111)
- H2O + Triacylglycerol (18:1(11Z)/18:1(11Z)/18:0) <=> H+ + ocdca + 1,2-Diacyl-sn-glycerol (1,2-di-(11Z)-octadecenoyl, 18:1(11Z)/18:1(11Z)) (rxn35112)
- H2O + Triacylglycerol (18:1(11Z)/18:1(11Z)/18:1(11Z)) <=> H+ + octadecenoate + 1,2-Diacyl-sn-glycerol (1,2-di-(11Z)-octadecenoyl, 18:1(11Z)/18:1(11Z)) (rxn35113)
- H2O + Triacylglycerol (18:1(11Z)/18:1(11Z)/18:1(9Z)) <=> H+ + 1,2-Diacyl-sn-glycerol (1,2-di-(11Z)-octadecenoyl, 18:1(11Z)/18:1(11Z)) + octadecenoate (18:1(9Z)) (rxn35114)
- H2O + Triacylglycerol (18:1(11Z)/18:1(11Z)/18:3(5Z,9Z,12Z)) <=> H+ + 1,2-Diacyl-sn-glycerol (1,2-di-(11Z)-octadecenoyl, 18:1(11Z)/18:1(11Z)) + pinolenic acid (18:3(5Z,9Z,12Z)) (rxn35115)
- H2O + Triacylglycerol (18:1(11Z)/18:1(11Z)/18:4(5Z,9Z,12Z,15Z)) <=> 1,2-Diacyl-sn-glycerol (1,2-di-(11Z)-octadecenoyl, 18:1(11Z)/18:1(11Z)) + coniferonic acid (18:4(5Z,9Z,12Z,15Z)) (rxn35116)
Consumed in:
- Palmitoyl-CoA + 1,2-Diacyl-sn-glycerol (1,2-di-(11Z)-octadecenoyl, 18:1(11Z)/18:1(11Z)) <=> CoA + Triacylglycerol (18:1(11Z)/18:1(11Z)/16:0) (rxn34817)
- octadecanoyl-CoA + 1,2-Diacyl-sn-glycerol (1,2-di-(11Z)-octadecenoyl, 18:1(11Z)/18:1(11Z)) <=> CoA + Triacylglycerol (18:1(11Z)/18:1(11Z)/18:0) (rxn34818)
- 1,2-Diacyl-sn-glycerol (1,2-di-(11Z)-octadecenoyl, 18:1(11Z)/18:1(11Z)) + (11Z)-octadecenoyl-coa <=> CoA + Triacylglycerol (18:1(11Z)/18:1(11Z)/18:1(11Z)) (rxn34819)
- Oleoyl-CoA + 1,2-Diacyl-sn-glycerol (1,2-di-(11Z)-octadecenoyl, 18:1(11Z)/18:1(11Z)) <=> CoA + Triacylglycerol (18:1(11Z)/18:1(11Z)/18:1(9Z)) (rxn34820)
- 1,2-Diacyl-sn-glycerol (1,2-di-(11Z)-octadecenoyl, 18:1(11Z)/18:1(11Z)) + pinolenyl-coa <=> CoA + Triacylglycerol (18:1(11Z)/18:1(11Z)/18:3(5Z,9Z,12Z)) (rxn34821)
- 1,2-Diacyl-sn-glycerol (1,2-di-(11Z)-octadecenoyl, 18:1(11Z)/18:1(11Z)) + coniferonyl-coa <=> CoA + Triacylglycerol (18:1(11Z)/18:1(11Z)/18:4(5Z,9Z,12Z,15Z)) (rxn34822)
- S-Adenosyl-L-methionine + 1,2-Diacyl-sn-glycerol (1,2-di-(11Z)-octadecenoyl, 18:1(11Z)/18:1(11Z)) <=> H+ + 5-Methylthioadenosine + diacylglycerolhomoserine (18:1(11Z)/18:1(11Z)) (rxn34843)
- H2O + 1,2-Diacyl-sn-glycerol (1,2-di-(11Z)-octadecenoyl, 18:1(11Z)/18:1(11Z)) <=> H+ + octadecenoate + 1-monoacylglycerol (18:1(11Z)) (rxn34872)
- ATP + 1,2-Diacyl-sn-glycerol (1,2-di-(11Z)-octadecenoyl, 18:1(11Z)/18:1(11Z)) <=> ADP + H+ + 1-(11Z)-octadecenoyl,2-(11Z)-octadecenoyl-sn-glycerol 3-phosphate (rxn34882)
- 1,2-Diacyl-sn-glycerol (1,2-di-(11Z)-octadecenoyl, 18:1(11Z)/18:1(11Z)) + 1-(11Z)-octadecenoyl,2-hexadecanoyl-sn-glycerol 3-phosphate <=> 1-octadec-11-enoyl-sn-glycerol 3-phosphate + Triacylglycerol (18:1(11Z)/18:1(11Z)/16:0) (rxn35048)
- 1,2-Diacyl-sn-glycerol (1,2-di-(11Z)-octadecenoyl, 18:1(11Z)/18:1(11Z)) + 1-(9Z)-octadecenoyl,2-hexadecanoyl-sn-glycerol 3-phosphate <=> 1-octadec-9-enoyl-sn-glycerol 3-phosphate + Triacylglycerol (18:1(11Z)/18:1(11Z)/16:0) (rxn35049)
- 1,2-Diacyl-sn-glycerol (1,2-di-(11Z)-octadecenoyl, 18:1(11Z)/18:1(11Z)) + 1-hexadecanoyl,2-(11Z)-octadecenoyl-sn-glycerol 3-phosphate <=> 1-hexadecanoyl-sn-glycerol 3-phosphate + Triacylglycerol (18:1(11Z)/18:1(11Z)/18:1(11Z)) (rxn35050)
- 1,2-Diacyl-sn-glycerol (1,2-di-(11Z)-octadecenoyl, 18:1(11Z)/18:1(11Z)) + 1-(11Z)-octadecenoyl,2-(11Z)-octadecenoyl-sn-glycerol 3-phosphate <=> 1-octadec-11-enoyl-sn-glycerol 3-phosphate + Triacylglycerol (18:1(11Z)/18:1(11Z)/18:1(11Z)) (rxn35051)
- 1,2-Diacyl-sn-glycerol (1,2-di-(11Z)-octadecenoyl, 18:1(11Z)/18:1(11Z)) + 1-(9Z)-octadecenoyl,2-(11Z)-octadecenoyl-sn-glycerol 3-phosphate <=> 1-octadec-9-enoyl-sn-glycerol 3-phosphate + Triacylglycerol (18:1(11Z)/18:1(11Z)/18:1(11Z)) (rxn35052)
- 1-Hexadecanoyl-2-(9Z-octadecenoyl)-sn-glycero-3-phosphate + 1,2-Diacyl-sn-glycerol (1,2-di-(11Z)-octadecenoyl, 18:1(11Z)/18:1(11Z)) <=> 1-hexadecanoyl-sn-glycerol 3-phosphate + Triacylglycerol (18:1(11Z)/18:1(11Z)/18:1(9Z)) (rxn35053)
- 1,2-Diacyl-sn-glycerol (1,2-di-(11Z)-octadecenoyl, 18:1(11Z)/18:1(11Z)) + 1-octadecanoyl,2-(9Z)-octadecenoyl-sn-glycerol 3-phosphate <=> 1-octadecanoyl-sn-glycerol 3-phosphate + Triacylglycerol (18:1(11Z)/18:1(11Z)/18:1(9Z)) (rxn35054)
- 1,2-Diacyl-sn-glycerol (1,2-di-(11Z)-octadecenoyl, 18:1(11Z)/18:1(11Z)) + 1-(11Z)-octadecenoyl,2-(9Z)-octadecenoyl-sn-glycerol 3-phosphate <=> 1-octadec-11-enoyl-sn-glycerol 3-phosphate + Triacylglycerol (18:1(11Z)/18:1(11Z)/18:1(9Z)) (rxn35055)
- 1,2-Diacyl-sn-glycerol (1,2-di-(11Z)-octadecenoyl, 18:1(11Z)/18:1(11Z)) + 1,2-di-(9Z)-octadecenoyl-sn-glycerol 3-phosphate <=> 1-octadec-9-enoyl-sn-glycerol 3-phosphate + Triacylglycerol (18:1(11Z)/18:1(11Z)/18:1(9Z)) (rxn35056)